microRNA: hsa-miR-6873-3p
Species: Mus musculus
Database: miRTarBase
Content: experimentally tested microRNA to target interactions; genes are those of the organism named

Weak evidence from HITS-CLIP聽, PMID 24038734 (7):
Asah2, Baz2a, Mc2r, Mta3, Myo1f, Rnf152, Zdhhc22
